RHEA:60188: [histone H3]-dimethyl-L-lysine(9) demethylase

Enzyme classification: EC 1.14.11.65, [histone H3]-dimethyl-L-lysine(9) demethylase
Equation: N(6),N(6)-dimethyl-L-lysyl(9)-[histone H3] + 2 2-oxoglutarate + 2 O2 = L-lysyl(9)-[histone H3] + 2 formaldehyde + 2 succinate + 2 CO2
Left side:
- N(6),N(6)-dimethyl-L-lysyl(9)-[histone H3]: GENERIC:15541; reactive part N(6),N(6)-dimethyl-L-lysine residue (CHEBI:61976, position 9)
- 2 x 2-oxoglutarate [2-oxoglutarate(2−)]: CHEBI:16810; formula C5H4O5, charge -2; SMILES O=C([O-])CCC(=O)C(=O)[O-]
- 2 x O2 [dioxygen]: CHEBI:15379; formula O2, charge 0; SMILES O=O
Right side:
- L-lysyl(9)-[histone H3]: GENERIC:15546; reactive part L-lysine residue (CHEBI:29969, position 9)
- 2 x formaldehyde: CHEBI:16842; formula CH2O, charge 0; SMILES C=O
- 2 x succinate [succinate(2−)]: CHEBI:30031; formula C4H4O4, charge -2; SMILES O=C([O-])CCC(=O)[O-]
- 2 x CO2 [carbon dioxide]: CHEBI:16526; formula CO2, charge 0; SMILES O=C=O
Reaction SMILES (left to right): *N[C@@H](CCCC[NH+](C)C)C(*)=O.O=C([O-])CCC(=O)C(=O)[O-].O=C([O-])CCC(=O)C(=O)[O-].O=O.O=O>>*N[C@@H](CCCC[NH3+])C(*)=O.[H]C([H])=O.[H]C([H])=O.O=C([O-])CCC(=O)[O-].O=C([O-])CCC(=O)[O-].O=C=O.O=C=O
Status: approved, chemically balanced.
Gene Ontology function: GO:0140683 histone H3K9me/H3K9me2 demethylase activity
Cross-references: MetaCyc RXN-20641
Comment: Multi-step reaction: RHEA:60192 and RHEA:60196

Enzymes curated in Swiss-Prot (22 proteins, 8 organisms):
- Arabidopsis thaliana (Mouse-ear cress): JMJ27, Lysine-specific demethylase JMJ27 (Q8VYB9; physiological direction left-to-right; experimental; PMID:28650521, PMID:34197643); JMJ25, Lysine-specific demethylase JMJ25 (Q9SSE9; physiological direction left-to-right; experimental; PMID:18218897)
- Homo sapiens (Human): HR, Lysine-specific demethylase hairless (O43593; experimental; PMID:24334705); KDM1A, Lysine-specific histone demethylase 1A (O60341; physiological direction left-to-right; experimental; PMID:16079795); KDM7A, Lysine-specific demethylase 7A (Q6ZMT4; physiological direction left-to-right; experimental; PMID:20023638, PMID:20622853); KDM3B, Lysine-specific demethylase 3B (Q7LBC6; experimental; PMID:16603237); PHF8, Histone lysine demethylase PHF8 (Q9UPP1; physiological direction left-to-right; experimental; PMID:20208542); KDM3A, Lysine-specific demethylase 3A (Q9Y4C1; experimental; PMID:16603237)
- Mus musculus (Mouse): Kdm7a, Lysine-specific demethylase 7A (Q3UWM4; physiological direction left-to-right; experimental; PMID:20194436); Hr, Lysine-specific demethylase hairless (Q61645; by similarity); Kdm3a, Lysine-specific demethylase 3A (Q6PCM1; by similarity); Kdm3b, Lysine-specific demethylase 3B (Q6ZPY7; by similarity); Kdm1a, Lysine-specific histone demethylase 1A (Q6ZQ88; physiological direction left-to-right; by similarity); Phf8, Histone lysine demethylase PHF8 (Q80TJ7; physiological direction left-to-right; by similarity)
- Danio rerio (Zebrafish) (Brachydanio rerio): phf8, Histone lysine demethylase PHF8 (P0CH95; physiological direction left-to-right; by similarity)
- Drosophila melanogaster (Fruit fly): Kdm3, Lysine-specific demethylase 3 (Q9VHC5; by similarity)
- Gallus gallus (Chicken): KDM3A, Lysine-specific demethylase 3A (Q5ZIX8; by similarity)
- Rattus norvegicus (Rat): Kdm1a, Lysine-specific histone demethylase 1A (A0A8I6G2K8; physiological direction left-to-right; by similarity); Hr, Lysine-specific demethylase hairless (P97609; by similarity); Kdm3a, Lysine-specific demethylase 3A (Q63679; by similarity)
- Xenopus laevis (African clawed frog): kdm3a-b, Lysine-specific demethylase 3A-B (Q5HZN1; by similarity); kdm3a-a, Lysine-specific demethylase 3A-A (Q6IRB8; by similarity)

Literature: PMID:20208542, PMID:24009392, PMID:24334705, PMID:17938240, PMID:16603237, PMID:20023638
